# The Trp Cation Channel Auxiliary Subunit, InaF (InaF) Family (TC 8.A.135)

Transporter Classification Database family. Class 8: Accessory Factors Involved in Transport; subclass 8.A: Auxiliary transport proteins.

The Trp Cation Channel Auxiliary Subunit, InaF (InaF) Family TRP channels function in many types of sensory receptor cells. Auxiliary subunits could influence localization, trafficking, and/or function of TRP channels. Using Drosophila melanogasterChen and Montell 2020 found a previously unknown TRP interacting protein, INAF-C, which is expressed exclusively in ultraviolet-sensing R7 photoreceptor cells. INAF-C is encoded by an unusual locus comprised of four distinct coding regions, which give rise to four unique single transmembrane containing proteins. Both INAF-B and INAF-C are required for TRP stability and localization in R7 cells, but loss of just INAF-B greatly reduced TRP from other types of photoreceptor cells, but not R7. The requirements for TRP and INAF are reciprocal, since loss of TRP decreased the concentrations of both INAF-B and INAF-C. INAF-A, which is not normally expressed in photoreceptor cells, can functionally substitute for INAF-B, indicating that it is a third TRP auxiliary protein. Reminiscent of the structural requirements between Kv channels and KCNE auxiliary subunits, the co-dependencies of TRP and INAF depended on several TMSs in TRP, and the TMS and C-terminus of INAF-B (Chen and Montell 2020).